PER2 (period circadian regulator 2)
Homo sapiens, OmniPath curated transcription factor targets

Targets, with the resources that list them (2):
- SNAI2 (snail family transcriptional repressor 2): CollecTRI, SIGNOR, TRRUST; PMID 23836662
- TWIST1 (twist family bHLH transcription factor 1): CollecTRI, SIGNOR, TRRUST; PMID 23836662
